Relations of Homo sapiens SLC39A14 in HumanCyc, through Pathway Commons
The pairs below are inferred automatically from reactions and complexes. Any citations are for those, not for the pair itself.

SLC39A14 controls transport of the chemical zinc(2+) [PMID 10364181, 10610721, 10681536, 11301334, 12032886, 12068297 and 11 more].